IgG1 - Ig lambda 2 immunoglobulin complex, constant regions
Organism: Homo sapiens
Complex Portal accession: CPX-6932
Also called: IgG antibody complex
Assembly: Heterotetramer

Membrane-bound or secreted glycoprotein produced by B lymphocytes. In the recognition phase of humoral immunity, the membrane-bound immunoglobulins serve as receptors which, upon binding of a specific antigen, trigger the clonal expansion and differentiation of B lymphocytes into immunoglobulin-secreting plasma cells. Secreted immunoglobulins (also known as antibodies) mediate the effector phase of humoral immunity, which results in the elimination of bound antigens. IgG occurs predominantly in secreted form and is responsible for longlasting humoral immunity.

Properties: Immunoglobulins consist of two heavy (H) and two light (L) chain subunits. All subunits both contain extracellular constant and variable domains; the variable domains are omitted from this entry as they are unique to each B cell. The antigen binding site is formed by three regions of sequence variability (the complementarity determining regions, or CDRs) of one heavy chain pairing with the three CDRs of its associated light chain. The variable domains are assembled by a process called V-(D)-J rearrangement and can then be subjected to somatic hypermutations which, after exposure to antigen and selection, allow affinity maturation for a particular antigen. Thus, each immunoglobulin has two antigen binding sites with remarkable affinity for a specific antigen.

Gene Ontology: plasma membrane (GO:0005886); adaptive immune response (GO:0002250); antigen binding (GO:0003823); immunoglobulin receptor binding (GO:0034987); IgG immunoglobulin complex (GO:0071735); B cell receptor signaling pathway (GO:0050853); extracellular space (GO:0005615)

Components:
IGHG1 (Immunoglobulin heavy constant gamma 1, UniProt P01857), 2 copies
UniProt P0CG05, 2 copies

Reactome: R-HSA-182629
PDB structures: 1AQK
Evidence: physical interaction evidence used in manual assertion (ECO:0000353); wwpdb:4EOW
References: PMID 20176268, PMID 22839360